glutathione degradation

Organism: Arabidopsis thaliana
Source: AraCyc 15.0

Identifier: PWYQT-4432
Pathway class: Reductants
Linked pathways: glutathione -> glutathione biosynthesis
Evidence: author statement, experimental
References: PMID 11489184, 15308753, 11997376, 15610346, 17316175, 17316176, 2868390, 16665956, 15012285, 173161750

Summary:
General background: The tripeptide thiol glutathione (GSH; L-γ-glutamyl-L-cysteinylglycine) is ubiquitous in the vast majority of organisms. It is considered the most abundant low-molecular weight plant thiol reaching concentrations up to 2-3 mM in the cytoplasm [PMID 11489184]. In plants glutathione is linked to many processes, particularly to such involved in protection against a variety of environmental stresses [PMID 15308753]. 

While the glutathione biosynthesis is well investigated the degradation of glutathione and its physiological role in plants remains less well understood. However, the homeostasis of glutathione appears to be crucial for many pathways including those involved in cellular defense and sulfur metabolism [PMID 11997376]. In contrary to the biosynthesis of glutathione that takes place in the cytoplasma [PMID 15610346] the degradation of glutathione has been shown to occur in the apoplastic space [PMID 17316175] and/or the vacuole [PMID 17316176] indicating a rescue mechanism of valuable compounds. Therefore the degradation of glutathione has been proposed as a mean to provide for the γ-glutamyl cycle, hence forming γ-glutamyl amino acids that can be recycled and transferred back into the cell. 

The ability of γ-glutamyltransferases (GGT's) to transfer the γ-glutamyl group of glutathione to a diversity of acceptors [PMID 2868390] provides the metabolic tool to both degrade glutathione and form a variety of γ-glutamyl amino acid and cysteinylglycine. It has been proposed that GGT's may contribute to xenobiotics metabolism by processing the sequestration and further metabolism of glutathione conjugates [PMID 17316176] similar to the detoxifying role of GHS S-transferases forming less reactive or storage conjugates [PMID 16665956] [PMID 15012285].

About the pathway: The degradation of glutathione in this pathway is carried out by two enzymes, the γ-glutamyltransferase (syn. γ-glutamyl transpeptidase) and an extracellular dipeptidase that has not yet been characterized in Arabidopsis. As a result the amino acids L-glutamate, L-cystein and glycine are released from glutathione. 

The first and key-enzymatic step is the cleavage of the γ-peptide bond between glutamate and cysteine within the glutathione molecule. The only enzyme known to catalyze this step, i.e. γ-glutamyltransferase has been identified in Arabidopsis thaliana as a small gene family of four members (GGT1 - 4). While GGT1 - 3 have been shown to exhibit γ-glutamyltransferase activity the fourth member (GGT4, At1g69820) is considered a pseudogene [PMID 17316175]. 

The three GGT's identified in Arabidopsis are specifically expressed in different tissues indicating a non-redundant role of glutathione degradation within the plants. The apoplastic GGT1 is mostly active in vascular tissues such as phloem and does not overlap with the second apoplastic GGT2 that is limited to developing siliques [PMID 17316175]. The remaining GGT3 has been shown to be active in the central vacuole, thus covering a different part of the cell for glutathione degradation [PMID 17316176]. For all three GGT's (beside the degradation of glutathione) various involvements in cell processes have been proposed such as mitigating oxidative stress by metabolizing oxidized glutathione (GSSG) (GGT1), γ-glutamyl cycle and the formation of γ-glutamyl amino acids (GGT2) and contribution to xenobiotics metabolism (GGT3) but overall the physiological function of the GGT enzymes in plants remains largely unknown.

Steps:
1. glutathione + H2O => L-cysteinyl-glycine + L-glutamate (EC 2.3.2.2; RXNQT-4143)
   enzyme: γ-glutamyltransferase, encoded by AT4G39640.1, AT4G39650.1; evidence: experimental, PMID 17316175
   enzyme: gamma-glutamyltransferase, encoded by AT1G69820.1
   enzyme: γ-glutamyltransferase, encoded by AT4G29210.1; located in vacuole; evidence: experimental, PMID 17316176
2. L-cysteinyl-glycine + H2O => L-cysteine + glycine (EC 3.4.13.18; RXN-6622)
   no enzyme is linked to this step in the database

Genes (4): GGT1, GGT3, GGT2, GGT4
